Ortholog: microRNA 221
KEGG ortholog K17010
Symbol: MIR221

## Pathways
MicroRNAs in cancer (map05206)

## Functional classification
KEGG Orthology (KO) > Brite Hierarchies > RNA family > Non-coding RNAs
Non-coding RNAs > Other eukaryotic RNA > Micro RNA

## Genes in model organisms
Homo sapiens (human): MIR221
Mus musculus (house mouse): Mir221
Rattus norvegicus (rat): Mir221
Danio rerio (zebrafish): dre-mir-221

## References
Garofalo M et al. miR221/222 in cancer: their role in tumor progression and response to therapy. Curr Mol Med 12:27-33 (2012) doi:10.2174/156652412798376170
